Isoquinoline alkaloid biosynthesis (KEGG pathway)

106 reactions in ModelSEED biochemistry, ordered through shared intermediates.

1. O2 + 2 L-Tyrosine => 2 L-Dopa
  1,2-Benzenediol:oxygen oxidoreductase, rxn00024; EC 1.10.3.1
2. H+ + L-Dopa => CO2 + Dopamine
  3,4-Dihydroxy-L-phenylalanine carboxy-lyase, rxn01499; EC 4.1.1.25, 4.1.1.28
3. Dopamine + Protocatechuatealdehyde => H2O + (S)-Norlaudanosoline
  3,4-Dihydroxyphenylacetaldehyde hydro-lyase (adding dopamine), rxn02858; EC 4.2.1.78
4. S-Adenosyl-L-methionine + (S)-Norlaudanosoline <=> S-Adenosyl-homocysteine + H+ + (S)-6-O-Methylnorlaudanosoline
  S-Adenosyl-L-methionine:(RS)-norcoclaurine 6-O-methyltransferase, rxn03529; EC 2.1.1.128
5. S-Adenosyl-L-methionine + (S)-6-O-Methylnorlaudanosoline <=> S-Adenosyl-homocysteine + H+ + (S)-Nororientaline
  S-Adenosyl-L-methionine:6-O-methylnorlaudanosoline 5'-O-methyltransferase, rxn03528; EC 2.1.1.121
6. H2O + O2 + L-Tyrosine => NH3 + H2O2 + p-hydroxyphenylpyruvate
  L-Tyrosine:oxygen oxidoreductase (deaminating), rxn00522; EC 1.4.3.2
7. H+ + p-hydroxyphenylpyruvate => CO2 + 4-Hydroxyphenylacetaldehyde
  4-hydroxyphenylpyruvate carboxy-lyase, rxn02396; EC 4.1.1.80
8. Dopamine + 4-Hydroxyphenylacetaldehyde => H2O + (S)-Norcoclaurine
  4-Hydroxyphenylacetaldehyde hydro-lyase (adding dopamine), rxn02997; EC 4.2.1.78
9. S-Adenosyl-L-methionine + (S)-Norcoclaurine <=> S-Adenosyl-homocysteine + H+ + (S)-Coclaurine
  S-Adenosyl-L-methionine:(RS)-norcoclaurine 6-O-methyltransferase, rxn03472; EC 2.1.1.128
10. S-Adenosyl-L-methionine + (S)-Coclaurine <=> S-Adenosyl-homocysteine + H+ + (S)-N-Methylcoclaurine
  S-adenosyl-L-methionine:(S)-coclaurine-N-methyltransferase, rxn03208; EC 2.1.1.115, 2.1.1.140
11. NADPH + O2 + H+ + (S)-N-Methylcoclaurine + (R)-N-Methylcoclaurine => 2 H2O + NADP + Berbamunine
  (S)-N-methylcoclaurine, NADPH:oxygen oxidoreductase (C-O phenol-coupling), rxn03210; EC 1.14.21.3
12. O2 + 2 H+ + L-Tyrosine => H2O + L-Dopa
  L-Tyrosine:oxygen oxidoreductase, rxn00524; EC 1.14.18.1
13. 2-Oxoglutarate + L-Tyrosine <=> L-Glutamate + p-hydroxyphenylpyruvate
  L-tyrosine:2-oxoglutarate aminotransferase, rxn00527; EC 2.6.1.1, 2.6.1.5, 2.6.1.57, 2.6.1.9; dG'0 0.1 +/- 0.0 kcal/mol (openTECR)
14. H+ + L-Tyrosine => CO2 + Tyramine
  L-tyrosine carboxy-lyase (tyramine-forming), rxn00529; EC 4.1.1.25, 4.1.1.28
15. NADH + O2 + H+ + Tyramine => H2O + NAD + Dopamine
  Monophenol,L-dopa:oxygen oxidoreductase, rxn01716; EC 1.14.13.-, 1.14.18.1
16. H2O + O2 + Dopamine => NH3 + H2O2 + Protocatechuatealdehyde
  4-(2-Aminoethyl)-1,2-benzenediol:oxygen oxidoreductase(deaminating)(flavin-containing), rxn02993; EC 1.4.3.21, 1.4.3.4, 1.4.3.6, 1.4.9.2, 1.4.99.4
17. NADP + Salutaridinol <=> NADPH + H+ + Salutaridine
  salutaridinol:NADP+ 7-oxidoreductase, rxn03213; EC 1.1.1.248
18. Acetyl-CoA + Salutaridinol <=> CoA + Salutaridinol acetate
  Acetyl-CoA:salutaridinol 7-O-acetyltransferase, rxn03231; EC 2.3.1.150
19. Salutaridinol acetate => Acetate + H+ + Thebaine
  R04769, rxn11618; EC 4.2.99.d
20. Thebaine <=> Oripavine
  thebaine,2-oxoglutarate:oxygen oxidoreductase (3-O-demethylating), rxn03476; EC 1.14.11.32
21. O2 + 2-Oxoglutarate + Oripavine => CO2 + Succinate + Formaldehyde + Morphinone
  Oripavine,2-oxoglutarate:oxygen oxidoreductase (6-O-demethylating), rxn39413
22. Morphinone <=> Oripavine
  Oripavine,2-oxoglutarate:oxygen oxidoreductase (6-O-demethylating), rxn02627; EC 1.14.11.31
23. NADP + Codeine <=> NADPH + H+ + Codeinone
  codeine:NADP+ oxidoreductase, rxn03473; EC 1.1.1.247
24. Codeinone <=> Neopinone
  R05125, rxn03474
25. Neopinone <=> Thebaine
  thebaine,2-oxoglutarate:oxygen oxidoreductase (6-O-demethylating), rxn03475; EC 1.14.11.31
26. O2 + 2-Oxoglutarate + Thebaine => CO2 + Succinate + Formaldehyde + Neopinone
  thebaine,2-oxoglutarate:oxygen oxidoreductase (6-O-demethylating), rxn39484; EC 1.14.11.31
27. S-Adenosyl-L-methionine + (S)-3'-Hydroxycoclaurine <=> S-Adenosyl-homocysteine + (S)-Norreticuline
  S-Adenosyl-L-methionine:3'-hydroxy-N-methyl-(S)-coclaurine 4'-O-methyltransferase, rxn03527; EC 2.1.1.116
28. S-Adenosyl-L-methionine + (S)-Norreticuline <=> S-Adenosyl-homocysteine + H+ + (+)-Reticuline
  S-Adenosyl-L-methionine:(RS)-1-benzyl-1,2,3,4-tetrahydroisoquinolie N- methyltransferase, rxn03526; EC 2.1.1.115
29. O2 + (+)-Reticuline => H2O2 + H+ + (S)-Scoulerine
  (S)-Reticuline:oxygen oxidoreductase (methylene-bridge-forming), rxn02710; EC 1.21.3.3
30. NADPH + O2 + H+ + (S)-Scoulerine => 2 H2O + NADP + (S)-Cheilanthifoline
  (S)-scoulerine, NADPH:oxygen oxidoreductase (methylenedioxy-bridge-forming), rxn02712; EC 1.14.21.2
31. NADPH + O2 + H+ + (S)-Cheilanthifoline => 2 H2O + NADP + Stylopine
  (S)-cheilanthifoline, NADPH:oxygen oxidoreductase (methylenedioxy-bridge-forming), rxn03206; EC 1.14.21.1
32. S-Adenosyl-L-methionine + Stylopine <=> S-Adenosyl-homocysteine + (S)-cis-N-methylstylopine
  R04691, rxn03207; EC 2.1.1.122
33. NADPH + O2 + (S)-cis-N-methylstylopine => H2O + NADP + Protopine
  (S)-cis-N-methylstylopine,NADPH:oxygen oxidoreductase (14-hydroxylating), rxn03215; EC 1.14.13.37
34. NADPH + O2 + H+ + Protopine => H2O + NADP + 6-Hydroxyprotopine
  protopine,NADPH:oxygen oxidoreductase (6-hydroxylating), rxn03214; EC 1.14.13.55
35. 6-Hydroxyprotopine => 2 H2O + Dihydrosanguinarine
  R04701, rxn03216
36. NADPH + O2 + H+ + Dihydrosanguinarine => H2O + NADP + 10-Hydroxydihydrosanguinarine
  dihydrosanguinarine,NADPH:oxygen oxidoreductase (10-hydroxylating), rxn03217; EC 1.14.13.56
37. S-Adenosyl-L-methionine + 10-Hydroxydihydrosanguinarine <=> S-Adenosyl-homocysteine + H+ + Dihydrochelirubine
  S-Adenosyl-L-methionine:10-hydroxydihydrosanguinarine 10-O-methyltransferase, rxn03221; EC 2.1.1.119
38. O2 + H+ + Dihydrochelirubine => H2O2 + Chelirubine
  Dihydrochelirubine:oxygen oxidoreductase, rxn03220; EC 1.5.3.12
39. NADPH + O2 + H+ + 2 (R)-N-Methylcoclaurine => 2 H2O + NADP + Guattegaumerine
  (S)-N-Methylcoclaurine, NADPH:oxygen oxidoreductase (C-O phenol-coupling), rxn03530; EC 1.14.21.3
40. Demethylalangiside => Deacetylipecoside
  R05887, rxn04116
41. Demethylalangiside <=> Alangiside
  R05888, rxn04117
42. Demethylisoalangiside => Deacetylisoipecoside
  R05889, rxn04118
43. Demethylisoalangiside <=> Isoalangiside
  R05890, rxn04119
44. Emetine => Protoemetine
  R05892, rxn04121
45. Protoemetine => Deacetylisoipecoside
  R05891, rxn04120
46. Cephaeline => Protoemetine
  R05893, rxn04122
47. Tryptamine + Protoemetine => H2O + Deoxytubulosine
  rxn04124, rxn04124
48. Deoxytubulosine => Alangimarckine
  R05896, rxn04125
49. Tubulosine => Protoemetine
  R05894, rxn04123
50. H2O + Protoemetine <=> Ankorine
  rxn04126, rxn04126; dG'0 1.4 +/- 0.5 kcal/mol (eQuilibrator)
51. 2 NADP + (R)-Canadine <=> 2 NADPH + H+ + Berberine
  (R)-tetrahydroberberine:NADP+ oxidoreductase, rxn04955; EC 1.5.1.31
52. O2 + L-Tyrosine + Tetrahydrobiopterin => L-Dopa + 4a-Hydroxytetrahydrobiopterin
  L-tyrosine,tetrahydrobiopterin:oxygen oxidoreductase(3-hydroxylating), rxn04990; EC 1.14.16.2
53. Norbelladine => Tyramine + Protocatechualdehyde
  R08436, rxn12083
54. Norbelladine <=> 2 H+ + 4'-O-Methylnorbelladine
  R08437, rxn12084; EC 2.1.1.-
55. 4'-O-Methylnorbelladine <=> 2 H+ + Crinine
  R08439, rxn12085
56. (S)-Autumnaline => Dopamine + 4-hydroxydihydrocinnamaldehyde
  R08447, rxn12093
57. Secologanin + Dopamine => H2O + Deacetylipecoside
  deacetylipecoside dopamine-lyase, rxn04006; EC 4.3.3.4
58. (S)-Autumnaline <=> 2 H+ + Isoandrocymbine
  R08448, rxn12094
59. S-Adenosyl-L-methionine + Isoandrocymbine <=> S-Adenosyl-homocysteine + H+ + O-Methylandrocymbine
  S-Adenosyl-L-methionine:Isoandrocymbine O-methyltransferase, rxn12095; EC 2.1.1.-
60. O-Methylandrocymbine <=> N-Formyldemecolcine
  R08450, rxn12096
61. H2O + N-Formyldemecolcine => Formate + Colcemid
  R08451, rxn15738
62. Colcemid => Deacetylcolchicine
  R08452, rxn12098
63. Deacetylcolchicine => Colchicine
  R08453, rxn12099
64. (S)-Autumnaline <=> 2 H+ + Floramultine
  R08454, rxn12100
65. S-Adenosyl-L-methionine + Floramultine <=> S-Adenosyl-homocysteine + H+ + Kreysigine
  R08455, rxn12101; EC 2.1.1.-
66. Papaverine => N-Norreticuline
  R08457, rxn12103
67. S-Adenosyl-L-methionine + N-Norreticuline <=> S-Adenosyl-homocysteine + H+ + (R)-Reticuline
  S-Adenosyl-L-methionine:(RS)-1-benzyl-1,2,3,4-tetrahydroisoquinolie N- methyltransferase, rxn03531; EC 2.1.1.115
68. NADPH + O2 + H+ + (R)-Reticuline => 2 H2O + NADP + Salutaridine
  (R)-reticuline, NADPH:oxygen oxidoreductase (C-C phenol-coupling), rxn03212; EC 1.14.21.4
69. O2 + 2-Oxoglutarate + Codeine => CO2 + Succinate + Formaldehyde + Morphine
  codeine,2-oxoglutarate:oxygen oxidoreductase (3-O-demethylating), rxn16239; EC 1.14.11.32
70. NAD + Morphine <=> NADH + H+ + Morphinone
  morphine:NAD+ 6-oxidoreductase, rxn02565; EC 1.1.1.218
71. O2 + 2 Columbamine => 2 H2O + 2 Berberine
  columbamine:oxygen oxidoreductase (cyclizing), rxn00035; EC 1.21.3.2
72. 2 O2 + H+ + (S)-Canadine => 2 H2O2 + Berberine
  (S)-Tetrahydroberberine:oxigen oxidoreductase, rxn02067; EC 1.3.3.8
73. NADP + Morphine <=> NADPH + H+ + Morphinone
  morphine:NAD(P)+ 6-oxidoreductase, rxn02566; EC 1.1.1.218
74. S-Adenosyl-L-methionine + Columbamine <=> S-Adenosyl-homocysteine + H+ + Palmatine
  S-Adenosyl-L-methionine:columbamine O-methyltransferase, rxn02641; EC 2.1.1.118
75. 2 NADPH + S-Adenosyl-L-methionine + Palmatine <=> 2 NADP + S-Adenosyl-homocysteine + Corydaline
  S-adenosyl-L-methionine:protoberberine 13-C-methyltransferase, rxn05008; EC 2.1.1.147
76. 2 O2 + H+ + Isocorypalmine => 2 H2O2 + Columbamine
  (S)-Tetrahydrocolumbamine:oxigen oxidoreductase, rxn02642; EC 1.3.3.8
77. S-Adenosyl-L-methionine + (S)-3'-Hydroxy-N-methylcoclaurine <=> S-Adenosyl-homocysteine + H+ + (+)-Reticuline
  S-Adenosyl-L-methionine:3'-hydroxy-N-methyl-(S)-coclaurine 4'-O-methyltransferase, rxn02711; EC 2.1.1.116
78. (+)-Reticuline + A <=> 1,2-Dehydroreticuline + AH2
  R03833, rxn06501; EC 1.5.-.-
79. NADPH + H+ + 1,2-Dehydroreticuline => NADP + (R)-Reticuline
  (R)-reticuline:NADP+ oxidoreductase, rxn03211; EC 1.5.1.27
80. S-Adenosyl-L-methionine + (R)-Reticuline <=> S-Adenosyl-homocysteine + H+ + Laudanine
  S-adenosyl-L-methionine:(R)-reticuline methyltransferase 7-O-methyltransferase, rxn14225; EC 2.1.1.-
81. S-Adenosyl-L-methionine + (S)-Scoulerine <=> S-Adenosyl-homocysteine + H+ + Isocorypalmine
  S-Adenosyl-L-methionine:(S)-scoclaurine 9-O-methyltransferase, rxn02713; EC 2.1.1.117
82. S-Adenosyl-L-methionine + Isocorypalmine <=> S-Adenosyl-homocysteine + H+ + Tetrahydropalmatine
  S-Adenosyl-L-methionine:5,8,13,13a-tetrahydrocolumbamine 2-O-methyltransferase, rxn02857; EC 2.1.1.89
83. 2 O2 + H+ + Tetrahydropalmatine => 2 H2O2 + Palmatine
  tetrahydropalmatine:oxygen oxidoreductase, rxn13952; EC 1.3.3.8
84. NADPH + O2 + (S)-N-Methylcanadine => H2O + NADP + Allocryptopine
  (S)-N-methylcanadine,NADPH:oxygen oxidoreductase (14-hydroxylating), rxn02715; EC 1.14.13.37
85. NADPH + O2 + H+ + Isocorypalmine => 2 H2O + NADP + (S)-Canadine
  (S)-tetrahydrocolumbamine, NADPH:oxygen oxidoreductase (methylenedioxy-bridge-forming), rxn03051; EC 1.14.21.5
86. S-Adenosyl-L-methionine + (S)-Canadine <=> S-Adenosyl-homocysteine + (S)-N-Methylcanadine
  S-adenosyl-L-methionine:(S)-canadine N-methyltransferase, rxn13993; EC 2.1.1.122
87. O2 + H+ + Dihydrosanguinarine => H2O2 + Sanguinarine
  Dihydrosanguinarine:oxygen oxidoreductase, rxn03218; EC 1.5.3.12
88. S-Adenosyl-L-methionine + 12-Hydroxychelirubine <=> S-Adenosyl-homocysteine + H+ + Dihydromacarpine
  S-Adenosyl-L-methionine:12-hydroxydihydrochelirubine 12-O-methyltransferase, rxn03219; EC 2.1.1.120
89. O2 + H+ + Dihydromacarpine => H2O2 + Macarpine
  dihydromacarpine:oxygen oxidoreductase, rxn03261; EC 1.5.3.12
90. NADPH + O2 + H+ + Dihydrochelirubine => H2O + NADP + 12-Hydroxychelirubine
  Dihydrochelirubine,NADPH:oxygen oxidoreductase (12-hydroxylating), rxn03222; EC 1.14.13.57
91. NADPH + O2 + H+ + (R)-N-Methylcoclaurine + (S)-Coclaurine => 2 H2O + NADP + 2'-Norberbamunine
  (S)-N-Methylcoclaurine, NADPH:oxygen oxidoreductase (C-O phenol-coupling), rxn03525; EC 1.14.21.3
92. NADPH + O2 + H+ + (S)-N-Methylcoclaurine => H2O + NADP + (S)-3'-Hydroxy-N-methylcoclaurine
  N-methylcoclaurine 3'-hydroxylase, rxn03997; EC 1.14.13.71
93. Secologanin + Dopamine => H2O + Deacetylisoipecoside
  deacetylisoipecoside dopamine-lyase, rxn04007; EC 4.3.3.3
94. 4'-O-Methylnorbelladine => 2 H+ + N-Demethylnarwedine
  R08440, rxn12086
95. NADPH + H+ + N-Demethylnarwedine <=> NADP + Norgalanthamine
  R08442, rxn12088; EC 1.1.1.-
96. S-Adenosyl-L-methionine + Norgalanthamine <=> S-Adenosyl-homocysteine + H+ + Galantamine
  S-adenosyl-L-homocysteine:Norgalanthamine N-methyltransferase, rxn12087; EC 2.1.1.-
97. (S)-Coclaurine => N-Norreticuline
  R08456, rxn12102
98. NADPH + O2 + (+)-Reticuline => 2 H2O + NADP + (S)-Corytuberine
  (S)-reticuline,NADPH:oxygen oxidoreductase (C-C phenol-coupling), rxn14005; EC 1.14.21.-
99. S-Adenosyl-L-methionine + (S)-Corytuberine <=> S-Adenosyl-homocysteine + Magnoflorine
  S-adenosyl-L-methionine:(S)-corytuberine N-methyltransferase, rxn14200; EC 2.1.1.-, 2.1.1.337
100. S-Adenosyl-L-methionine + (+)-Reticuline <=> S-Adenosyl-homocysteine + H+ + Laudanine
  S-adenosyl-L-methionine:(S)-reticuline methyltransferase 7-O-methyltransferase, rxn14258; EC 2.1.1.-, 2.1.1.291
101. 4'-O-Methylnorbelladine => Lycorine
  R08438, rxn15737
102. S-Adenosyl-L-methionine + (+)-Reticuline <=> S-Adenosyl-homocysteine + H+ + (-)-Laudanidine
  S-adenosyl-L-methionine:(S)-reticuline methyltransferase 7-O-methyltransferase, rxn15789; EC 2.1.1.-
103. S-Adenosyl-L-methionine + (R)-Reticuline <=> S-Adenosyl-homocysteine + H+ + (-)-Laudanidine
  S-adenosyl-L-methionine:(R)-reticuline methyltransferase 7-O-methyltransferase, rxn15790; EC 2.1.1.-, 2.1.1.291
104. S-Adenosyl-L-methionine + (S)-6-O-Methylnorlaudanosoline <=> S-Adenosyl-homocysteine + H+ + (S)-3'-Hydroxy-N-methylcoclaurine
  R08794, rxn15791; EC 2.1.1.115
105. O2 + 2-Oxoglutarate + Thebaine => CO2 + Succinate + Formaldehyde + Oripavine
  thebaine,2-oxoglutarate:oxygen oxidoreductase (3-O-demethylating), rxn39485; EC 1.14.11.32
106. S-Adenosyl-L-methionine + (S)-6-O-Methylnorlaudanosoline <=> S-Adenosyl-homocysteine + H+ + (S)-Norreticuline
  S-Adenosyl-L-methionine:3'-hydroxy-N-methyl-(S)-coclaurine 4'-O-methyltransferase, rxn39493